Data on one enzyme class from the literature (BRENDA) (part 1 of 2)
Reaction: ATP + L-aspartyl-tRNAAsn + L-glutamine + H2O = ADP + phosphate + L-asparaginyl-tRNAAsn + L-glutamate

Curnow, A.W.; Tumbula, D.L.; Pelaschier, J.T.; Min, B.; Söll, D. Glutamyl-tRNAGln amidotransferase in Deinococcus radiodurans may be confined to asparagine biosynthesis (1998), Proc. Natl. Acad. Sci. USA, 95, 12838-12843.
Organisms: Bacillus subtilis, Deinococcus radiodurans, Deinococcus radiodurans R1 / ATCC 13939 / DSM 20539, Haloferax volcanii
Natural substrates and products: Asp-tRNAAsn + ? -> Asn-tRNAAsn + ? (gatCAB genes encoded Asp-AdT may be responsible for biosynthesis of asparagine, glutamine as amide source) [Deinococcus radiodurans]; Asp-tRNAAsn + ? -> Asn-tRNAAsn + ? (enzyme of the two-step pathway for the synthesis of Asn-tRNA that requires misacylated Asp-tRNAAsn as intermediate, which is generated by a Asp-tRNA synthetase) [Deinococcus radiodurans]; Asp-tRNAAsn + ? -> Asn-tRNAAsn + ? (in vivo only Asn-tRNAAsn formation, because the substrate availability of Asp-tRNAAsn allows only one final product) [Deinococcus radiodurans]
Substrates and products: ATP + Asp-tRNAAsn + glutamine -> ADP + phosphate + Asn-tRNAAsn + glutamate [Bacillus subtilis, Haloferax volcanii]; ATP + Asp-tRNAAsn + glutamine -> ADP + phosphate + Asn-tRNAAsn + glutamate (single enzyme with both Gln-tRNA and Asp-tRNA transamidation activities, but functions as Asp-AdT, since Deinococcus do not produce the required mischarged Glu-tRNAGln substrate) [Deinococcus radiodurans, Deinococcus radiodurans R1 / ATCC 13939 / DSM 20539]; ATP + Asp-tRNAAsn + glutamine -> ADP + phosphate + Asn-tRNAAsn + glutamate (dual tRNA specificity: formation of Asn-tRNA and Gln-tRNA) [Deinococcus radiodurans, Deinococcus radiodurans R1 / ATCC 13939 / DSM 20539]; ATP + Glu-tRNAGln + glutamine -> ADP + Gln-tRNAGln + glutamate + phosphate (dual-specific Asp/Glu-AdT is able to amidate both mischarged tRNAGln and tRNAAsn, but functions as Asp-AdT) [Deinococcus radiodurans, Deinococcus radiodurans R1 / ATCC 13939 / DSM 20539]; ATP + Glu-tRNAGln + glutamine -> ADP + Gln-tRNAGln + glutamate + phosphate (in vitro both Asp-tRNAAsn and Glu-tRNAGln amidation activities, in vivo only Gln-tRNAGln formation) [Bacillus subtilis]; ATP + Glu-tRNAGln + glutamine -> ADP + Gln-tRNAGln + glutamate + phosphate (Asp/Glu-AdT carries out Gln-tRNA formation, since Bacillus contains a non-discriminating GluRS, but lacks a mischarging AspRS) [Bacillus subtilis]; A subunit is a tRNA-independent glutaminase, B subunit is a putative tRNA-binding protein [Deinococcus radiodurans, Deinococcus radiodurans R1 / ATCC 13939 / DSM 20539]
Temperature optimum: 30 °C (assay at) [Deinococcus radiodurans]
Cloning: gatCAB genes encoding Glu/Asp-AdT are cloned and expressed in Escherichia coli [Deinococcus radiodurans]
Purification: partial purification of recombinant enzyme, expressed in Escherichia coli [Deinococcus radiodurans]

Becker, H.D.; Min, B.; Jacobi, C.; Raczniak, G.; Pelaschier, J.; Roy, H.; Klein, S.; Kern, D.; Söll, D. The heterotrimeric Thermus thermophilus Asp-tRNA(Asn) amidotransferase can also generate Gln-tRNA(Gln) (2000), FEBS Lett., 476, 140-144.
Organisms: Bacillus subtilis, Deinococcus radiodurans, Thermus thermophilus, Thermus thermophilus HB8 / ATCC 27634 / DSM 579
Natural substrates and products: Asp-tRNAAsn + ? -> Asn-tRNAAsn + ? (in vivo only Asn-tRNAAsn formation occurs, since Thermus possesses a mischarging Asp-tRNA synthetase, but lacks a mischarging Glu-tRNA synthetase, and cellular activity of AdTs only depends upon presence or lack of the mischarging amino acyl-tRNA synthetases, explaining why those enzymes have not restricted their specificity) [Thermus thermophilus, Thermus thermophilus HB8 / ATCC 27634 / DSM 579]; Asp-tRNAAsn + ? -> Asn-tRNAAsn + ? (in vivo only Asn-tRNAAsn formation occurs) [Deinococcus radiodurans]; Asp-tRNAAsn + ? -> Asn-tRNAAsn + ? (enzyme of the two-step pathway for the synthesis of Asn-tRNA that requires misacylated Asp-tRNAAsn as intermediate, which is generated by a Asp-tRNA synthetase) [Thermus thermophilus, Deinococcus radiodurans, Thermus thermophilus HB8 / ATCC 27634 / DSM 579]
Substrates and products: ATP + Asp-tRNAAsn + glutamine -> ADP + phosphate + Asn-tRNAAsn + glutamate [Bacillus subtilis, Deinococcus radiodurans]; ATP + Asp-tRNAAsn + glutamine -> ADP + phosphate + Asn-tRNAAsn + glutamate (no restricted substrate specificity of tRNA-dependent AdT: dual-specific Asp/Glu-AdT, enzyme catalyzes transamidation of Asp-tRNAAsn, since Thermus possesses a mischarging Asp-tRNA synthetase, but lacks a mischarging Glu-tRNA synthetase, GatA subunit can discriminate between Asp-tRNAAsn and Glu-tRNAGln and therefore is implicated in binding of the tRNA; product: forms Asn-tRNAAsn) [Thermus thermophilus, Thermus thermophilus HB8 / ATCC 27634 / DSM 579]; ATP + Glu-tRNAGln + glutamine -> ADP + Gln-tRNAGln + glutamate + phosphate (in vitro both Asp-tRNAAsn and Glu-tRNAGln amidation activities, in vivo only Gln-tRNAGln formation) [Bacillus subtilis]; ATP + Glu-tRNAGln + glutamine -> ADP + Gln-tRNAGln + glutamate + phosphate (in vitro both Asp-tRNAAsn and Glu-tRNAGln amidation activities, in vivo only Asn-tRNAAsn formation) [Thermus thermophilus, Deinococcus radiodurans, Thermus thermophilus HB8 / ATCC 27634 / DSM 579]; cellular activity of AdTs only depends upon presence or lack of the mischarging amino acyl-tRNA synthetases [Thermus thermophilus, Thermus thermophilus HB8 / ATCC 27634 / DSM 579]
Variants: GatDDELTA44 mutant AdT possesses a GatA subunit deprived of its natural 44 C-terminal amino acids and shows unaltered Glu-AdT activity, but lacks any detectable Asp-AdT activity, deletion of one base in comparison with the HB27 genome causes a frameshift mutation [Thermus thermophilus]
Subunits: heterodimer (Asp-AdT is active as a GatAB heterodimer) [Thermus thermophilus]; heterotrimer [Bacillus subtilis, Deinococcus radiodurans]; heterotrimer (possesses the three canonical gatA, gatB and gatC set of genes encoding heterotrimeric AdT: GatABC, GatA and GatB are more tightly bound to each other than to GatC, GatA subunit has conserved Gln-436) [Thermus thermophilus]
Temperature optimum: 37 °C (assay at, suboptimal temperature for the thermophilic enzyme) [Thermus thermophilus]
Thermal stability: thermophilic enzyme [Thermus thermophilus]
Cloning: canonical set of amidotransferase genes gatA, gatB and gatC is cloned and sequenced, the holoenzyme is overexpessed in Escherichia coli and exhibits both Asp-tRNAAsn and Glu-tRNAGln transamidation activities, the gatA, gatB and gatC genes are dispersed in the genome and encode polypeptides of 472, 470 and 90 amino acids, removal of the 44 carboxy-terminal amino acids of the GatA subunit only inhibits the Asp-AdT activity, but not the Glu-AdT activity [Thermus thermophilus]

Tumbula-Hansen, D.; Feng, L.; Toogood, H.; Stetter, K.O.; Söll, D. Evolutionary divergence of the archaeal aspartyl-tRNA synthetases into discriminating and nondiscriminating forms (2002), J. Biol. Chem., 277, 37184-37190.
Organisms: Methanothermobacter thermautotrophicus
Natural substrates and products: Asp-tRNAAsn + ? -> Asn-tRNAAsn + ? (the mischarging Asp-tRNA synthetase correlates with the absence in the genome of Asn-tRNA synthetase and the presence of Asp-tRNAAsn amidotransferase, employed by the transamidation pathway); Asp-tRNAAsn + ? -> Asn-tRNAAsn + ? (enzyme of the two-step pathway for the synthesis of Asn-tRNA that requires misacylated Asp-tRNAAsn as intermediate, which is generated by a Asp-tRNA synthetase)
Substrates and products: ATP + Asp-tRNAAsn + glutamine -> ADP + phosphate + Asn-tRNAAsn + glutamate
Subunits: heterotrimer (GatCAB enzyme)
Temperature optimum: 37 °C (assay at, as a compromise between optimal enzyme activity and the stability of the reaction product)
Cloning: cloning of the gatCAB operon encoding the Asp-tRNAAsn amidotransferase and expression in Escherichia coli BL21-Codon Plus(DE3)-RIL
Purification: purification of recombinant enzyme, expressed in Escherichia coli

Raczniak, G.; Becker, H.D.; Min, B.; Söll, D. A single amidotransferase forms asparaginyl-tRNA and glutaminyl-tRNA in Chlamydia trachomatis (2001), J. Biol. Chem., 276, 45862-45867.
Organisms: Chlamydia trachomatis
Natural substrates and products: Asp-tRNAAsn + ? -> Asn-tRNAAsn + ? (tRNA-dependent transamidation pathway of Asn-tRNA formation, which is required for protein synthesis or under certain metabolic situations for asparagine synthesis); Asp-tRNAAsn + ? -> Asn-tRNAAsn + ? (it is likely that the dual specificity amidotransferase serves in Asn-tRNA and Gln-tRNA formation in vivo); Glu-tRNAGln + ? -> Gln-tRNAGln + ? (it is likely that the dual specificity amidotransferase serves in Asn-tRNA and Gln-tRNA formation in vivo); Glu-tRNAGln + ? -> Gln-tRNAGln + ? (tRNA-dependent transamidation pathway of Gln-tRNA formation, which is required for protein synthesis or under certain metabolic situations for glutamine synthesis)
Substrates and products: ATP + Asp-tRNAAsn + glutamine -> ADP + phosphate + Asn-tRNAAsn + glutamate (dual-specific Asp/Glu-AdT, rates for conversion of Glu to Gln are about twice as fast as the rate of Asp to Asn conversion, enzyme uses glutamine, asparagine or ammonia as amide donors in the presence of ATP, GTP or CTP); ATP + Glu-tRNAGln + glutamine -> ADP + Gln-tRNAGln + glutamate + phosphate (dual-specific Asp/Glu-AdT, rates for conversion of Glu to Gln are about twice as fast as the rate of Asp to Asn conversion, enzyme uses glutamine, asparagine or ammonia as amide donors in the presence of ATP or GTP); GatA is likely to be the catalytic subunit, GatB may be responsible for tRNA binding and GatC may be involved in a channeling mechanism, in which the misacylated tRNA formed by the non-discriminating AA-tRNA synthetase could be handed off to the AdT; no substrates: correctly charged Asp-tRNAAsp and Glu-tRNAGlu
Metals and ions: Mg2+ (essential for the reaction catalyzed by AdT)
Inhibitors (-): not inhibited by N-ethylmaleimide, 5,5’-dithiobis(2-nitrobenzoic acid) and p-hydroxymercuribenzoate
Specific activity: 0.000035 µmol/min/mg
Subunits: heterotrimer (1 * 55000, GatA + 1 * 53600, GatB + 1* 11100, GatC, SDS-PAGE)
Molecular weight: 53600 Da (1 * 55000, GatA + 1 * 53600, GatB + 1* 11100, GatC, SDS-PAGE); 55000 Da (1 * 55000, GatA + 1 * 53600, GatB + 1* 11100, GatC, SDS-PAGE)
Temperature optimum: 37 °C (assay at)
Cloning: cloning of the gatC, gatA and gatB genes, situated in an operon-like manner, encoding the GatCAB amidotransferase and overexpression in Escherichia coli BL21-Codon Plus-TM
Purification: 32fold purification of recombinant enzyme, expressed in Escherichia coli
Application: pharmacology (enzyme may have potential as a species-specific therapeutic drug target)

Min, B.; Pelaschier, J.T.; Graham, D.E.; Tumbula-Hansen, D.; Söll, D. Transfer RNA-dependent amino acid biosynthesis: An essential route to asparagine formation (2002), Proc. Natl. Acad. Sci. USA, 99, 2678-2683.
Organisms: Deinococcus radiodurans, Deinococcus radiodurans R1 / ATCC 13939 / DSM 20539, Thermus thermophilus
Natural substrates and products: Asp-tRNAAsn + ? -> Asn-tRNAAsn + ? (tRNA-dependent transamidation pathway of Asn-tRNA formation, only biosynthetic route to asparagine is via Asn-tRNA) [Thermus thermophilus, Deinococcus radiodurans, Deinococcus radiodurans R1 / ATCC 13939 / DSM 20539]; Asp-tRNAAsn + ? -> Asn-tRNAAsn + ? (enzyme of the two-step pathway for the synthesis of Asn-tRNA that requires misacylated Asp-tRNAAsn as intermediate, which is generated by a Asp-tRNA synthetase) [Thermus thermophilus, Deinococcus radiodurans, Deinococcus radiodurans R1 / ATCC 13939 / DSM 20539]
Substrates and products: ATP + Asp-tRNAAsn + glutamine -> ADP + phosphate + Asn-tRNAAsn + glutamate [Thermus thermophilus, Deinococcus radiodurans, Deinococcus radiodurans R1 / ATCC 13939 / DSM 20539]
Subunits: heterotrimer [Thermus thermophilus]; heterotrimer (GatCAB enzyme) [Deinococcus radiodurans]
Cloning: gatCAB genes encode Asp-AdT [Deinococcus radiodurans]

Ibba, M.; Söll, D. Aminoacyl-tRNA synthesis (2000), Annu. Rev. Biochem., 69, 617-650.
Organisms: Aeropyrum pernix, Archaeoglobus fulgidus, Bacillus subtilis, Deinococcus radiodurans, Methanocaldococcus jannaschii, Methanothermobacter thermautotrophicus, Thermus thermophilus
Natural substrates and products: Asp-tRNAAsn + ? -> Asn-tRNAAsn + ? [Methanothermobacter thermautotrophicus]; Asp-tRNAAsn + ? -> Asn-tRNAAsn + ? (AdT is related to the biosynthesis of asparagine rather than to provide charged tRNA for protein biosynthesis) [Thermus thermophilus, Deinococcus radiodurans]
Substrates and products: ATP + Asp-tRNAAsn + glutamine -> ADP + phosphate + Asn-tRNAAsn + glutamate [Bacillus subtilis, Methanothermobacter thermautotrophicus, Methanocaldococcus jannaschii, Archaeoglobus fulgidus, Aeropyrum pernix]; ATP + Asp-tRNAAsn + glutamine -> ADP + phosphate + Asn-tRNAAsn + glutamate (dual-specific Asp/Glu-AdT is able to amidate both mischarged tRNAGln and tRNAAsn, but functions as Asp-AdT) [Thermus thermophilus, Deinococcus radiodurans]; ATP + Glu-tRNAGln + glutamine -> ADP + Gln-tRNAGln + glutamate + phosphate [Bacillus subtilis, Methanothermobacter thermautotrophicus]; ATP + Glu-tRNAGln + glutamine -> ADP + Gln-tRNAGln + glutamate + phosphate (dual-specific Asp/Glu-AdT is able to amidate both mischarged tRNAGln and tRNAAsn, but functions as Asp-AdT) [Thermus thermophilus, Deinococcus radiodurans]; enzyme specificity depends on the biochemical context, i.e. on the availability of the mischarged aminoacyl-tRNA substrate, which is controlled by the presence of a nondiscriminating GluRS or AspRS [Thermus thermophilus, Deinococcus radiodurans]; archaeal enzyme resembles the bacterial Glu/Asp-AdT, but can only amidate Asp-tRNAAsn and not Glu-tRNAGln [Methanothermobacter thermautotrophicus, Methanocaldococcus jannaschii, Archaeoglobus fulgidus, Aeropyrum pernix]
Subunits: heterotrimer [Bacillus subtilis, Thermus thermophilus, Deinococcus radiodurans]; heterotrimer (ORFs corresponding to a heterotrimeric amidotransferase resembling the bacterial Glu/Asp-AdT) [Methanothermobacter thermautotrophicus, Methanocaldococcus jannaschii, Archaeoglobus fulgidus, Aeropyrum pernix]

Tumbula, D.L.; Becker, H.D.; Chang, W.Z.; Söll, D. Domain-specific recruitment of amide amino acids for protein synthesis (2000), Nature, 407, 106-110.
Organisms: Aeropyrum pernix, Archaeoglobus fulgidus, Bacillus subtilis, Chlamydia trachomatis, Deinococcus radiodurans, Halobacterium salinarum, Helicobacter pylori, Methanocaldococcus jannaschii, Methanosarcina mazei, Methanothermobacter thermautotrophicus DELTAH, Saccharolobus solfataricus, Sulfurisphaera tokodaii, Methanothermobacter thermautotrophicus
Natural substrates and products: Asp-tRNAAsn + ? -> Asn-tRNAAsn + ? [Methanothermobacter thermautotrophicus, Methanothermobacter thermautotrophicus DELTAH]; Asp-tRNAAsn + ? -> Asn-tRNAAsn + ? (tRNA-dependent transamidation pathway of Asn-tRNA formation, only biosynthetic route to asparagine is via Asn-tRNA) [Deinococcus radiodurans]; Asp-tRNAAsn + ? -> Asn-tRNAAsn + ? (it is likely that the dual specificity amidotransferase serves in Asn-tRNA and Gln-tRNA formation in vivo) [Chlamydia trachomatis, Helicobacter pylori]; Asp-tRNAAsn + ? -> Asn-tRNAAsn + ? (in vivo only Asn-tRNAAsn formation occurs) [Deinococcus radiodurans]; Glu-tRNAGln + ? -> Gln-tRNAGln + ? (it is likely that the dual specificity amidotransferase serves in Asn-tRNA and Gln-tRNA formation in vivo) [Chlamydia trachomatis, Helicobacter pylori]
Substrates and products: ATP + Asp-tRNAAsn + glutamine -> ADP + phosphate + Asn-tRNAAsn + glutamate [Bacillus subtilis, Halobacterium salinarum, Saccharolobus solfataricus, Methanocaldococcus jannaschii, Archaeoglobus fulgidus, Methanosarcina mazei, Aeropyrum pernix, Sulfurisphaera tokodaii]; ATP + Asp-tRNAAsn + glutamine -> ADP + phosphate + Asn-tRNAAsn + glutamate (dual-specific Asp/Glu-AdT is able to amidate both mischarged tRNAGln and tRNAAsn, but functions as Asp-AdT) [Deinococcus radiodurans]; ATP + Asp-tRNAAsn + glutamine -> ADP + phosphate + Asn-tRNAAsn + glutamate (dual tRNA specificity: formation of Asn-tRNA and Gln-tRNA) [Chlamydia trachomatis, Methanothermobacter thermautotrophicus, Helicobacter pylori, Deinococcus radiodurans, Methanothermobacter thermautotrophicus DELTAH]; ATP + Glu-tRNAGln + glutamine -> ADP + Gln-tRNAGln + glutamate + phosphate [Deinococcus radiodurans]; ATP + Glu-tRNAGln + glutamine -> ADP + Gln-tRNAGln + glutamate + phosphate (dual tRNA specificity: formation of Asn-tRNA and Gln-tRNA) [Chlamydia trachomatis, Methanothermobacter thermautotrophicus, Helicobacter pylori, Methanothermobacter thermautotrophicus DELTAH]; ATP + Glu-tRNAGln + glutamine -> ADP + Gln-tRNAGln + glutamate + phosphate (Asp/Glu-AdT carries out Gln-tRNA formation, since Bacillus contains a non-discriminating GluRS, but lacks a mischarging AspRS) [Bacillus subtilis]; no substrates: correctly charged Asp-tRNAAsp and Glu-tRNAGlu [Chlamydia trachomatis, Methanothermobacter thermautotrophicus, Deinococcus radiodurans, Methanothermobacter thermautotrophicus DELTAH]
Subunits: heterotrimer [Chlamydia trachomatis, Methanocaldococcus jannaschii, Archaeoglobus fulgidus, Aeropyrum pernix]; heterotrimer (GatCAB enzyme) [Bacillus subtilis, Methanothermobacter thermautotrophicus, Deinococcus radiodurans]
Temperature optimum: 37 °C (assay at) [Chlamydia trachomatis, Methanothermobacter thermautotrophicus]
Cloning: cloning of the gatCAB genes encoding the Asp/Glu-AdT and overexpression in Escherichia coli [Methanothermobacter thermautotrophicus]; presence of the gatCAB genes encoding Asp/Glu-AdT [Bacillus subtilis, Methanothermobacter thermautotrophicus, Halobacterium salinarum, Saccharolobus solfataricus, Methanocaldococcus jannaschii, Archaeoglobus fulgidus, Deinococcus radiodurans, Methanosarcina mazei, Aeropyrum pernix, Sulfurisphaera tokodaii]
Purification: purification of recombinant enzyme, expressed in Escherichia coli [Methanothermobacter thermautotrophicus]

Akochy, P.M.; Bernard, D.; Roy, P.H.; Lapointe, J. Direct glutaminyl-tRNA biosynthesis and indirect asparaginyl-tRNA biosynthesis in Pseudomonas aeruginosa PAO1 (2004), J. Bacteriol., 186, 767-776.
Organisms: Pseudomonas aeruginosa
Substrates and products: ATP + Asp-tRNAAsn + glutamine -> ADP + phosphate + Asn-tRNAAsn + glutamate; ATP + Glu-tRNAGln + glutamine -> ADP + Gln-tRNAGln + glutamate + phosphate (the enzyme has no Glu-tRNAGln substrate in its host, but it can transamidate heterologous Glu-tRNAGln)
Subunits: trimer
Cloning: overexpression in Escherichia coli

Chuawong, P.; Hendrickson, T.L. The nondiscriminating aspartyl-tRNA synthetase from Helicobacter pylori: anticodon-binding domain mutations that impact tRNA specificity and heterologous toxicity (2006), Biochemistry, 45, 8079-8087.
Organisms: Helicobacter pylori
Natural substrates and products: ATP + L-aspartyl-tRNAAsn + L-glutamine -> ADP + phosphate + L-asparaginyl-tRNAAsn + L-glutamate
Substrates and products: ATP + L-aspartyl-tRNAAsn + L-glutamine -> ADP + phosphate + L-asparaginyl-tRNAAsn + L-glutamate (the Halobacter pylori Asp/Glu-Adt can utilize Escherichia coli Asp-tRNAAsn as a substrate, recombinantly produced tRNA substrate); in bacteria that lack AsnRS, EC 6.1.1.12, AspRS is nondiscriminating, EC 6.1.1.23, and generates both Asp-tRNAAsp and the noncanonical, misacylated Asp-tRNAAsn, this misacylated tRNA is subsequently repaired by the glutamine-dependent Asp-tRNAAsn/Glu-tRNAGln amidotransferase, overview
Cofactors: ATP
Metals and ions: Mg2+
Cloning: expression in Escherichia coli strain BL21(DE3), co-expression with the cytotoxic nondiscriminating aspartyl-tRNA synthetase, EC 6.1.1.23, which is toxic for the cells, rescues the toxicity, overview

Namgoong, S.; Sheppard, K.; Sherrer, R.L.; Soell, D. Co-evolution of the archaeal tRNA-dependent amidotransferase GatCAB with tRNAAsn (2007), FEBS Lett., 581, 309-314.
Organisms: Methanothermobacter thermautotrophicus
Substrates and products: ATP + Asp-tRNAAsn + L-glutamine -> ADP + phosphate + Asn-tRNAAsn + L-glutamate (identity elements used by GatCAB to discriminate tRNAAsn from tRNAAsp. GatCAB specifically binds Asp-tRNAAsn. Therefore, modified nucleotides do not play an essential role in GatCAB discrimination of Asp-tRNAAsn from Asp-tRNAAsp)

Sheppard, K.; Akochy, P.M.; Salazar, J.C.; Soell, D. The Helicobacter pylori amidotransferase GatCAB is equally efficient in glutamine-dependent transamidation of Asp-tRNAAsn and Glu-tRNAGln (2007), J. Biol. Chem., 282, 11866-11873.
Organisms: Helicobacter pylori
Substrates and products: ATP + Asp-tRNAAsn + L-glutamine -> ADP + phosphate + Asn-tRNAAsn + L-glutamate (the enzyme transamidates Asp-tRNAAsn and Glu-tRNAGln with similar efficiency); ATP + Glu-tRNAGln + L-glutamine -> ADP + phosphate + Gln-tRNAGln + L-glutamate (the enzyme transamidates Asp-tRNAAsn and Glu-tRNAGln with similar efficiency. GatCAB uses the amide donor glutamine 129fold more efficiently than asparagine); ATP + L-aspartyl-tRNAAsn + L-glutamine + H2O -> ADP + phosphate + L-asparaginyl-tRNAAsn + L-glutamate
KM: 0.00095 mM for Asp-tRNAAsn (37°C, pH 7.2, amidotransferase activity); 0.00118 mM for Asp-tRNAGln (37°C, pH 7.2, amidotransferase activity); 0.0207 mM for Gln (37°C, pH 7.2, amidotransferase activity); 0.0224 mM for L-aspartyl-tRNAAsn (37°C, pH 7.2, amidotransferase activity); 0.0402 mM for Gln (37°C, cosubstrate Asp-tRNAAsn + ATP, glutaminase activity); 0.0509 mM for Gln (37°C, cosubstrate Glu-tRNAGln + ATP, glutaminase activity); 0.2068 mM for ATP (37°C, pH 7.2, amidotransferase activity)
kcat: 0.027 s-1 for L-aspartyl-tRNAAsn (37°C, pH 7.2, amidotransferase activity); 0.052-2.1 s-1 for Gln (37°C, pH 7.2, cosubstrate: Glu-tRNAGln); 1.3 s-1 for Asp-tRNAAsn (37°C, pH 7.2, amidotransferase activity); 3-6 s-1 for Gln (37°C, pH 7.2, amidotransferase activity); 3.49 s-1 for Gln (37°C, pH 7.2, amidotransferase activity); 3.61 s-1 for Asp-tRNAGln (37°C, pH 7.2, amidotransferase activity); 6.1 s-1 for ATP (37°C, pH 7.2, amidotransferase activity); 10.29 s-1 for Gln (37°C, pH 7.2, cosubstrate: Glu-tRNAGln); 11.8 s-1 for Gln (37°C, pH 7.2, cosubstrate Asp-tRNAAsn + ATP, glutaminase activity)
Variants: S128T (mutant protein retains significant glutaminase activity and transamidase activity in the presence of Gln); S152A (mutant is glutaminase inactive); S152T (mutant is glutaminase inactive)

Bernard, D.; Akochy, P.M.; Bernier, S.; Fisette, O.; Brousseau, O.C.; Chenevert, R.; Roy, P.H.; Lapointe, J. Inhibition by L-aspartol adenylate of a nondiscriminating aspartyl-tRNA synthetase reveals differences between the interactions of its active site with tRNAAsp and tRNAAsn (2007), J. Enzyme Inhib. Med. Chem., 22, 77-82.
Organisms: Pseudomonas aeruginosa
Substrates and products: ATP + Asp-tRNA + L-Gln -> ? (in presence of tRNA-dependent amidotransferase AdT, amidation activity); a nondiscriminating aspartyl-tRNA synthetase, ND-DRS, first generates a mischarged aspartyl-tRNAAsn that dissociates from the enzyme and binds to a tRNA-dependent amidotransferase, AdT, which then converts the tRNA-bound aspartate into asparagine, the ND-DRS, tRNAAsn, and AdT assemble into a specific ribonucleoprotein complex called transamidosome that remains stable during the overall catalytic process, overview
Cofactors: ATP
Metals and ions: Mg2+

Ramirez, B.L.; Howard, O.M.; Dong, H.F.; Edamatsu, T.; Gao, P.; Hartlein, M.; Kron, M. Brugia malayi asparaginyl-transfer RNA synthetase induces chemotaxis of human leukocytes and activates G-protein-coupled receptors CXCR1 and CXCR2 (2006), J. Infect. Dis., 193, 1164-1171.
Organisms: Brugia malayi, Homo sapiens
Natural substrates and products: human cytoplasmic aminoacyl-tRNA synthetases, which are autoantigens in idiopathic inflammatory myopathies, activate chemokine receptors on T lymphocytes, monocytes, and immature dendritic cells by recruiting immune cells that could induce innate and adaptive immune responses [Homo sapiens]; the parasite Brugia malayi enzyme, in analogy to the human enzyme, induces human leukocyte chemotaxis and activates G-protein-coupled receptors CXCR1 and CXCR2, but not CXCR3, filarial asparaginyl-tRNA synthetase, AsnRS, is known to be an immunodominant antigen that induces strong human immunoglobulin G3 responses and contributes to the development of chronic inflammatory disease such as lymphatic filariasis, overview [Brugia malayi]
Localisation: cytoplasm [Homo sapiens]
Source tissue: HEK-293T cell [Homo sapiens]; leukocyte (primary) [Homo sapiens]; T-lymphocyte [Homo sapiens]
Variants: the recombinant human enzyme does not induce leukocyte chemotaxis of HEK-293T cells transfected with G-protein-coupled receptors CXCR1 or CXCR2, overview [Homo sapiens]; treatment of HEK-293T cells expressing CXCR2 with the filarial AsnRS, recombinantly expressed in Escherichia coli, parasite AsnRS is chemotactic for human neutrophils and eosinophils, blocks CXCL1-induced calcium flux, and induces mitogen-activated protein kinase, overview [Brugia malayi]
Cloning: expression in Escherichia coli [Brugia malayi, Homo sapiens]

Bailly, M.; Blaise, M.; Lorber, B.; Becker, H.D.; Kern, D. The transamidosome: a dynamic ribonucleoprotein particle dedicated to prokaryotic tRNA-dependent asparagine biosynthesis (2007), Mol. Cell, 28, 228-239.
Organisms: Thermus thermophilus
Substrates and products: ATP + Asp-tRNA + L-Gln -> ? (in presence of tRNA-dependent amidotransferase AdT, amidation activity); a nondiscriminating aspartyl-tRNA synthetase, ND-DRS, first generates a mischarged aspartyl-tRNAAsn that dissociates from the enzyme and binds to a tRNA-dependent amidotransferase, AdT, which then converts the tRNA-bound aspartate into asparagine, the ND-DRS, tRNAAsn, and AdT assemble into a specific ribonucleoprotein complex called transamidosome that remains stable during the overall catalytic process, overview
Cofactors: ATP
Metals and ions: Mg2+
KM: steady-state und pre-steady-state kinetics, association of dimeric DRS2, AdT, and tRNAAsn in a ternary complex, AdT binds tRNAAsn with a lower affinity than DRS2, overview
Subunits: association of dimeric DRS2, AdT, and tRNAAsn in a ternary complex: a nondiscriminating aspartyl-tRNA synthetase, ND-DRS, first generates a mischarged aspartyl-tRNAAsn that dissociates from the enzyme and binds to a tRNA-dependent amidotransferase, AdT, which then converts the tRNA-bound aspartate into asparagine, the ND-DRS, tRNAAsn, and AdT assemble into a specific ribonucleoprotein complex called transamidosome that remains stable during the overall catalytic process, overview
pH optimum: 7.2 (assay at)
Temperature optimum: 37 °C (assay at)

Cardoso, A.M.; Polycarpo, C.; Martins, O.B.; Soell, D. A non-discriminating aspartyl-tRNA synthetase from Halobacterium salinarum (2006), RNA Biol., 3, 110-114.
Organisms: Halobacterium salinarum, Halobacterium salinarum NRC 1
Natural substrates and products: ATP + L-aspartyl-tRNAAsn + L-glutamine -> ADP + phosphate + L-asparaginyl-tRNAAsn + L-glutamate [Halobacterium salinarum, Halobacterium salinarum NRC 1]
Substrates and products: ATP + L-aspartyl-tRNAAsn + L-glutamine -> ADP + phosphate + L-asparaginyl-tRNAAsn + L-glutamate (recombinantly produced tRNA substrate) [Halobacterium salinarum, Halobacterium salinarum NRC 1]; in bacteria that lack AsnRS, EC 6.1.1.12, AspRS is nondiscriminating, EC 6.1.1.23, and generates both Asp-tRNAAsp and the noncanonical, misacylated Asp-tRNAAsn, this misacylated tRNA is subsequently repaired by the glutamine-dependent Asp-tRNAAsn/Glu-tRNAGln amidotransferase, overview [Halobacterium salinarum, Halobacterium salinarum NRC 1]
Cofactors: ATP [Halobacterium salinarum]
Metals and ions: Mg2+ [Halobacterium salinarum]
pH optimum: 7.5 (assay at) [Halobacterium salinarum]
Temperature optimum: 37 °C (assay at) [Halobacterium salinarum]

Crepin, T.; Peterson, F.; Haertlein, M.; Jensen, D.; Wang, C.; Cusack, S.; Kron, M. A hybrid structural model of the complete Brugia malayi cytoplasmic asparaginyl-tRNA synthetase (2011), J. Mol. Biol., 405, 1056-1069.
Organisms: Brugia malayi
Variants: DELTA 1-112 (structures of the catalytically active N-terminally truncated enzyme (residues 112-548) is solved by X-ray crystallography)
Crystal structure: structures of the catalytically active N-terminally truncated enzyme (residues 112-548) is solved by X-ray crystallography. The N-terminal domain contains a structured region with a novel fold featuring a lysine-rich helix that is shown by NMR to interact with tRNA. This is connected by an unstructured tether to the remainder of the enzyme, which is highly similar to the known structure of bacterial AsnRS
Cloning: expressed in Escherichia coli

Yu, Z.; Vodanovic-Jankovic, S.; Ledeboer, N.; Huang, S.X.; Rajski, S.R.; Kron, M.; Shen, B. Tirandamycins from Streptomyces sp. 17944 inhibiting the parasite Brugia malayi asparagine tRNA synthetase (2011), Org. Lett., 13, 2034-2037.
Organisms: Brugia malayi
Inhibitors (-): (3Z)-3-[(2E,4E)-1-hydroxy-6-[(2S,4R)-2-(hydroxymethyl)-1,7-dimethyl-5-oxo-3,9,10-trioxatricyclo[4.3.1.02,4]dec-8-yl]-4-methylhepta-2,4-dien-1-ylidene]pyrrolidine-2,4-dione
IC50: 0.03 mM for (3Z)-3-[(2E,4E)-1-hydroxy-6-[(2S,4R)-2-(hydroxymethyl)-1,7-dimethyl-5-oxo-3,9,10-trioxatricyclo[4.3.1.02,4]dec-8-yl]-4-methylhepta-2,4-dien-1-ylidene]pyrrolidine-2,4-dione (pH and temperature not specified in the publication, selectively inhibits the Brugia malayi AsnRS and efficiently kills the adult Brugia malayi parasite)
Application: biotechnology (inhibitor represents a lead scaffold to discover and develop antifilarial drugs)

Enzyme: EC 6.3.5.6: asparaginyl-tRNA synthase (glutamine-hydrolysing).
Class: Ligases > Forming carbon-nitrogen bonds > Carbon-nitrogen ligases with glutamine as amido-N-donor
Synonyms: AdT, AsnRS, Asp-AdT, Asp-tRNAAsn amidotransferase, Asp/Glu-Adt, asparaginyl-transfer RNA synthetase, Asparaginyl-tRNA synthetase, aspartyl-tRNAAsn amidotransferase, GatCAB, glutamine-dependent Asp-tRNAAsn/Glu-tRNAGln amidotransferase, tRNA-dependent amidotransferase
BRENDA pathways: glutamate and glutamine metabolism
KEGG pathways: Alanine, aspartate and glutamate metabolism; Aminoacyl-tRNA biosynthesis
MetaCyc pathways: L-asparagine biosynthesis III (tRNA-dependent); L-citrulline biosynthesis; L-glutamate biosynthesis I; L-glutamine degradation I; ammonia assimilation cycle III; glutaminyl-tRNAgln biosynthesis via transamidation
Becker 2000, Protein: and strain HB27 / ATCC BAA-163 / DSM 7039 [Thermus thermophilus, Thermus thermophilus HB8 / ATCC 27634 / DSM 579]
Raczniak 2001, Protein: human pathogenic parasite
Ibba 2000, Protein: Methanobacterium thermoautotrophicum [Methanothermobacter thermautotrophicus]; recombinant enzyme [Thermus thermophilus]
Tumbula 2000, Protein: Methanobacterium thermoautotrophicum [Methanothermobacter thermautotrophicus]
Akochy 2004, Protein: PAO1
Akochy 2004, Names used: AdT
Chuawong 2006, Names used: Asp/Glu-Adt; glutamine-dependent Asp-tRNAAsn/Glu-tRNAGln amidotransferase
Namgoong 2007, Names used: GatCAB
Sheppard 2007, Names used: GatCAB
Bernard 2007, Names used: tRNA-dependent amidotransferase
Ramirez 2006, Protein: human nematode parasite [Brugia malayi]
Ramirez 2006, Names used: AsnRS [Brugia malayi, Homo sapiens]; asparaginyl-transfer RNA synthetase [Brugia malayi, Homo sapiens]; Asparaginyl-tRNA synthetase [Brugia malayi, Homo sapiens]
Bailly 2007, Names used: tRNA-dependent amidotransferase
Cardoso 2006, Names used: Asp-AdT [Halobacterium salinarum]; Asp-tRNAAsn amidotransferase [Halobacterium salinarum]
Crepin 2011, Protein: A0A0J9Y417
Crepin 2011, Names used: AsnRS; Asparaginyl-tRNA synthetase
Yu 2011, Names used: AsnRS; Asparaginyl-tRNA synthetase